Regulon: YxeR regulon
Species: Lactobacillus acidophilus NCFM
Database: RegPrecise 3
Biological process: Antibiotic resistance
Regulator family: TetR
Regulator locus tag: LBA1840
Regulog: YxeR - Lactobacillaceae
Regulator type: Transcription factor
Regulation mode: repressor
Size: 3 genes in 1 operons
Method: comparative genomics reconstruction; positions are relative to the first gene's start codon

Regulated operons:
- yxeR-yxeA-yxeB. Site: TTATTGACAACTCGTCACAAT at -81 (score 3.6). Genes: yxeR (LBA1840): Predicted antibiotic resistance transcriptional reguator, TetR family; yxeA (LBA1839): Predicted antimicrobial peptide transporter, permease protein; yxeB (LBA1838): Predicted antimicrobial peptide transporter, ATP-binding protein.
